Organism: Escherichia coli O1:K1 / APEC

Sub-pathway: (R)-pantoate from 3-methyl-2-oxobutanoate
Step 1 of 2: 3-methyl-2-oxobutanoate hydroxymethyltransferase, gene panB (Ecok1_01260), UniProt A1A7I0, EC 2.1.2.11
  (6R)-5,10-methylene-5,6,7,8-tetrahydrofolate + 3-methyl-2-oxobutanoate + H2O = 2-dehydropantoate + (6S)-5,6,7,8-tetrahydrofolate [RHEA:11824]
  Cofactors: Mg(2+)
  Location: Cytoplasm
  Function: Catalyzes the reversible reaction in which hydroxymethyl group from 5,10-methylenetetrahydrofolate is transferred onto alpha-ketoisovalerate to form ketopantoate.
  Evidence for the pathway: by sequence model

Sub-pathway: beta-alanine from L-aspartate
Step 1 of 1: Aspartate 1-decarboxylase, gene panD (Ecok1_01230), UniProt A1A7H7, EC 4.1.1.11
  L-aspartate + H(+) = beta-alanine + CO2 [RHEA:19497]
  Cofactors: pyruvate
  Location: Cytoplasm
  Evidence for the pathway: by sequence model

Sub-pathway: (R)-pantothenate from (R)-pantoate and beta-alanine
Step 1 of 1: Pantothenate synthetase, gene panC (Ecok1_01250), UniProt A1A7H9, EC 6.3.2.1
  (R)-pantoate + beta-alanine + ATP = (R)-pantothenate + AMP + diphosphate + H(+) [RHEA:10912]
  Location: Cytoplasm
  Function: Catalyzes the condensation of pantoate with beta-alanine in an ATP-dependent reaction via a pantoyl-adenylate intermediate.
  Evidence for the pathway: by sequence model

Pathway: (R)-pantothenate biosynthesis (cofactor biosynthesis) in Escherichia coli O1:K1 / APEC.
